hsa-let-7c-5p
Homo sapiens, DIANA-TarBase

Experimentally supported targets (328):
ERCC6, ATG9A, MAPK6, NUP58, PPP2CB, HIVEP2, RIMOC1, ROGDI, IGF1R, KPNA2, ZNF526, H2AZ2, MAPKAP1, ALDOA, ZNF852, FNDC3A, MCM4, MOB1A, CCND1, MEAK7, OXA1L, EPG5, YAP1, UBASH3B, MED6,
DST, NDUFV3, GPR63, ZBTB32, ATP13A3, DDX6, P4HA2, LY6K, CCDC71L, TET3, UBA52, XRN1, SERTAD2, NXF1, DUSP4, UBE2G2, COQ10B, CALU, BPTF, FBXO6, SRGN, STK4, SLC30A7, DUSP2, KDM6A,
HMGA2, SMARCC1, LRP1, TTLL11, MIEF1, TGFBR3, TGOLN2, NBEAL2, KMT2D, SERPINB9, ATP6V1C1, VGLL3, ZDHHC6, PPP4C, KLF10, DICER1, EYA3, IGF2BP1, KPNA5, RC3H2, IGDCC4, PARP1, GATM, IGF2BP2, COL4A2,
SYNJ2, HOXA9, PTPN6, MBTPS2, RAP1GDS1, PFKFB3, LCOR, MED19, ZNF451, ZNF516, POLR3D, PKD1, CDC42BPA, OXSR1, NEK9, TPR, CNTRL, NEMP1, NUP155, CCNB2, TENT2, EIF3D, NAP1L1, MDM4, WASF2,
TSC22D2, S100PBP, CTSA, TRIB1, SKIL, TRIM25, VEZT, TSC1, EIF2AK1, PXT1, ZNF644, GNS, CLDN12, FCHO2, RNF167, LIMD2, GNG5, FARP2, CEP290, RAB11FIP2, BORCS8, FUCA1, MYO1E, CBX5, CD80,
GLB1, DNASE1, RPAP1, SERPINH1, TAF5L, SP1, SNUPN, DHTKD1, NR4A1, ERO1A, OSGEPL1, CUL2, GPD2, UAP1, PATL1, NAA30, GLRX5, SLC43A3, SYNCRIP, BIRC3, NHLRC3, IFI44L, CPEB4, RAB3GAP2, NFAT5,
PTGS2, FAR1, BRMS1L, CDK13, PRKAB2, LARP1, STX3, TNFSF9, LRBA, FBXL5, RBMS2, PEDS1-UBE2V1, MTMR14, TRRAP, PPP1R15B, PIEZO2, QNG1, IKZF2, SF3B1, RRM2, CNOT1, PREX1, ARHGEF7, CREB3L2, ADAM9,
HUWE1, IPO7, CCL7, PLEKHA8, MAP2K4, KIF2A, YTHDC2, ZFR, TSC22D3, REV3L, GGA3, DCP2, PRDM2, NCKAP5L, HAPSTR1, SLC16A3, PEX11B, ACBD5, GTF2B, AP3M1, PDCD4, MELTF, FAM43A, FAM222B, NIPA1,
RBM19, FZD2, ITSN2, CHD9, GARS1, MT-ATP6, YOD1, MAP3K2, FKBP3, GPHN, WDR48, MTMR12, CELSR3, MEF2C, SH3TC1, TTI1, ZSWIM6, DUSP6, CCND2, TTC17, RFTN1, ATP6V1G1, WSB1, ZNF691, RNF20,
PBX3, IRS2, ZNF581, LRIG3, ZBTB5, SENP5, ACTR3, THBS1, CKAP4, SMC1A, CRY2, PRKDC, ABCF1, GPATCH8, MSH6, FANCM, MED12, PIGT, EML1, TRAK1, BACH1, DUSP5, CASP8AP2, HIF1AN, RTRAF,
STARD13, PPP1CA, PLEC, CLUH, TRAPPC1, MACC1, GPR85, ZFHX4, SLCO5A1, FBXO22, TPP2, RICTOR, HSP90B1, MIB1, JAK1, ATG16L1, SEMA4C, FBN1, RHOB, TAB2, TSPYL1, PDPR, PTPN14, ABT1, PSMB2,
UBE2D3, AGO1, STK40, CBL, RB1CC1, MT-CO1, RHOBTB3, ATP6V1F, DAXX, PHF19, EHMT1, MT-ND1, RIMKLA, GBF1, SIK1, DIP2B, COPB2, RNF111, RDX, ZNF121, SLC5A6, RANBP2, HTT, HIPK2, ARID3A,
MTMR9, HMGCS1, MARS2, NCOR1, UBR2, COL1A1, NNT, NT5C2, PPAN-P2RY11, TNRC6A, TRIM32, MLLT10, GEMIN4, FHIP2A, TNFRSF11A, PRKAA1, PPP2CA, SERINC3, KLHL24, FADS3, UBE2K, ZFHX2, MED13L, PNKD, RNF44,
DYNC1H1, NARF, GMFB
